Receptor: CD47+ITGAV+ITGB3
Organism: Homo sapiens

Ligands in cell-cell communication lists:
1. FCER2 (Low affinity immunoglobulin epsilon Fc receptor): listed by ICELLNET v2; Cell adhesion; PMID 10037797